Organism: Photobacterium profundum SS9
Source: RegPrecise 3
Regulator type: RNA regulatory element
Size: 8 genes in 1 operons
Method: comparative genomics reconstruction; positions are relative to the first gene's start codon

Regulated operons:
Operon hisG-hisD-hisC-hisB-hisH-hisA-hisF-hisI
  Element: TACATCACCATCATC... at -189 (score 80.2)
  hisG (PBPRA1092): ATP phosphoribosyltransferase (EC 2.4.2.17)
  hisD (PBPRA1091): Histidinol dehydrogenase (EC 1.1.1.23)
  hisC (PBPRA1090): Histidinol-phosphate aminotransferase (EC 2.6.1.9)
  hisB (PBPRA1089): Histidinol-phosphatase (EC 3.1.3.15) / Imidazoleglycerol-phosphate dehydratase (EC 4.2.1.19)
  hisH (PBPRA1088): Imidazole glycerol phosphate synthase amidotransferase subunit (EC 2.4.2.-)
  hisA (PBPRA1087): Phosphoribosylformimino-5-aminoimidazole carboxamide ribotide isomerase (EC 5.3.1.16)
  hisF (PBPRA1086): Imidazole glycerol phosphate synthase cyclase subunit (EC 4.1.3.-)
  hisI (PBPRA1085): Phosphoribosyl-AMP cyclohydrolase (EC 3.5.4.19) / Phosphoribosyl-ATP pyrophosphatase (EC 3.6.1.31)

Regulon: His_leader regulon
Biological process: Histidine biosynthesis
Regulator family: RF00514
Regulog: His_leader - Vibrionales
